iLB1027_lipid: Amino acid metabolism: Alanine, Aspartate and Glutamate metabolism
Organism: Phaeodactylum tricornutum CCAP 1055/1
27 reactions and 24 genes.

- 1-Pyrroline-5-carboxylate + 2 H2O + NAD+ → L-Glutamate + H+ + NADH in the mitochondria. 1 pyrroline 5 carboxylate dehydrogenase  mitochondrial (EC 1.5.1.12, 1.2.1.88), encoded by PHATRDRAFT_31906. Rhea 16417, 16418; KEGG R00707; MetaNetX MNXR102301.
- 2-Oxoglutarate + L-Aspartate ⇌ L-Glutamate + Oxaloacetate in the mitochondria. Aspartate transaminase (EC 2.6.1.1), encoded by AAT_2 or PHATRDRAFT_draft870. Rhea 21824, 21827; KEGG R00355; MetaNetX MNXR96079.
- ATP + L-Glutamate + Ammonium → ADP + L-Glutamine + H+ + Phosphate in the mitochondria. Glutamate---ammonia ligase, mitochondria (EC 6.3.1.2), encoded by GLNA. Rhea 16172, 16171; KEGG R00253; MetaNetX MNXR100024.
- 2-Oxoglutarate + L-Glutamine + H+ + NADH → 2 L-Glutamate + NAD+ in the mitochondria. Glutamate synthetase (NADH), mitochondria, encoded by GltX and GltD.
- L-Glutamate + H2O + NAD+ ⇌ 2-Oxoglutarate + H+ + NADH + Ammonium in the mitochondria. Glutamate dehydrogenase, mitochondria (EC 1.4.1.3, 1.4.1.2, 1.4.1.4), encoded by PHATRDRAFT_45239. Rhea 15135, 15136; KEGG R00243; MetaNetX MNXR100085.
- 4-Aminobutanoate + 2-Oxoglutarate → L-Glutamate + Succinic semialdehyde in the mitochondria. 4-aminobutyrate transaminase, reversible (mitochondrial) (EC 2.6.1.19), encoded by PHATRDRAFT_41686. Rhea 23353, 23352; KEGG R01648; MetaNetX MNXR95186.
- L-Glutamate + H+ → 4-Aminobutanoate + CO2 in the mitochondria. Glutamate decarboxylase (EC 4.1.1.15), no gene assigned.
- 4-Aminobutanoate + Pyruvate → L-Alanine + Succinic semialdehyde in the mitochondria. 4-aminobutyrate--pyruvate transaminase, encoded by PHATRDRAFT_8945.
- L-Alanine + Glyoxylate → Glycine + Pyruvate in the mitochondria. Alanine---glyoxylate aminotransferase (EC 2.6.1.44), encoded by PHATRDRAFT_49601. Rhea 24248, 24251; KEGG R00369; MetaNetX MNXR95618.
- L-Glutamine + Pyruvate ⇌ 2-Oxoglutaramate + L-Alanine in the mitochondria. Glutamine-oxo-acid transaminase, encoded by PHATRDRAFT_draft870 or AAT_2.
- 2-Oxoglutaramate + H2O → 2-Oxoglutarate + Ammonium in the mitochondria. 2-Oxoglutaramate amidohydrolase, encoded by PHATRDRAFT_15536.
- 2-Oxoglutarate + L-Alanine ⇌ L-Glutamate + Pyruvate in the mitochondria. L alanine transaminase  mitochondrial (EC 2.6.1.2), encoded by Phatr3_EG02361. Rhea 19453, 19455; KEGG R00258; MetaNetX MNXR95698.
- H2O + NAD+ + Succinic semialdehyde → 2 H+ + NADH + Succinate in the mitochondria. Succinate-semialdehyde:NAD+ oxidoreductase, mitochondria (EC 1.2.1.16, 1.2.1.24), encoded by PHATRDRAFT_28191. Rhea 13218, 13219; KEGG R00713; MetaNetX MNXR104540.
- H2O + NADP+ + Succinic semialdehyde → 2 H+ + NADPH + Succinate in the mitochondria. Succinate-semialdehyde:NADP+ oxidoreductase Glutamate metabolism / Tyrosine metabolism / Butanoate metabolism EC:1.2.1.16 (EC 1.2.1.79), encoded by PHATRDRAFT_28191. Rhea 13216, 13215; KEGG R00714; MetaNetX MNXR104541.
- 4-Aminobutanoate + Glyoxylate → Glycine + Succinic semialdehyde in the mitochondria. 4-aminobutyrate--glyoxylate transaminase, encoded by PHATRDRAFT_8945.
- 2-Oxosuccinamate + H2O → Ammonium + Oxaloacetate in the chloroplast. 2-Oxosuccinamate amidohydrolase, encoded by PHATRDRAFT_15536.
- 2-Oxoglutarate + L-Aspartate ⇌ L-Glutamate + Oxaloacetate in the chloroplast. Aspartate aminotransferase, chloroplast (EC 2.6.1.1), encoded by PHATRDRAFT_10257 or PHATRDRAFT_10073 or PHATRDRAFT_draft870. Rhea 21824, 21827; KEGG R00355; MetaNetX MNXR96079.
- ATP + L-Glutamate + Ammonium → ADP + L-Glutamine + H+ + Phosphate in the chloroplast. Glutamate---ammonia ligase, chloroplast (EC 6.3.1.2), encoded by PHATRDRAFT_51092. Rhea 16172, 16171; KEGG R00253; MetaNetX MNXR100024.
- 2-Oxoglutarate + 2 Reduced ferredoxin + L-Glutamine + 2 H+ → 2 Oxidized ferredoxin + 2 L-Glutamate in the chloroplast. Glutamate synthase (ferredoxin), chloroplast, encoded by PHATRDRAFT_24739.
- L-Glutamine + Pyruvate ⇌ 2-Oxoglutaramate + L-Alanine in the chloroplast. Glutamine-oxo-acid transaminase, encoded by PHATRDRAFT_10073 or PHATRDRAFT_10257 or PHATRDRAFT_draft870.
- 2-Oxoglutaramate + H2O → 2-Oxoglutarate + Ammonium in the chloroplast. 2-Oxoglutaramate amidohydrolase, encoded by PHATRDRAFT_15536.
- 2-Oxosuccinamate + H2O → Ammonium + Oxaloacetate in the mitochondria. 2-Oxosuccinamate amidohydrolase, encoded by PHATRDRAFT_15536.
- 2-Oxoglutarate + L-Alanine ⇌ L-Glutamate + Pyruvate in the cytosol. L-alanine transaminase (EC 2.6.1.2), encoded by PHATRDRAFT_34010. Rhea 19453, 19455; KEGG R00258; MetaNetX MNXR95698.
- 2-Oxoglutarate + L-Aspartate ⇌ L-Glutamate + Oxaloacetate in the cytosol. Aspartate transaminase (EC 2.6.1.1), encoded by PHATRDRAFT_43315 or PHATRDRAFT_10418. Rhea 21824, 21827; KEGG R00355; MetaNetX MNXR96079.
- L-Glutamate + H2O + NADP+ ⇌ 2-Oxoglutarate + H+ + NADPH + Ammonium in the cytosol. Glutamate dehydrogenase (NADP) (EC 1.4.1.13, 1.4.1.3, 1.4.1.4), encoded by PHATRDRAFT_13951. Rhea 11613, 11614; KEGG R00248; MetaNetX MNXR100086.
- L-Aspartate + ATP + Ammonium → AMP + L-Asparagine + H+ + Diphosphate in the cytosol. Asparagine synthetase (EC 6.3.1.1, 6.3.5.4), encoded by PHATRDRAFT_18911 or PHATRDRAFT_44902. Rhea 11372, 11375; KEGG R00483; MetaNetX MNXR96060.
- L-Asparagine + H2O → L-Aspartate + Ammonium in the cytosol. L-asparaginase (EC 3.5.1.38, 3.5.5.4, 3.5.1.1), encoded by PHATRDRAFT_20905. Rhea 21017, 21019; KEGG R00485; MetaNetX MNXR96056.

Genes: PHATRDRAFT_49601, PHATRDRAFT_10257, PHATRDRAFT_10073, PHATRDRAFT_draft870, AAT_2, PHATRDRAFT_34010, PHATRDRAFT_28191, GltX, GltD, PHATRDRAFT_24739, PHATRDRAFT_51092, PHATRDRAFT_43315, PHATRDRAFT_10418, PHATRDRAFT_31906, GLNA, PHATRDRAFT_18911, PHATRDRAFT_44902, PHATRDRAFT_20905, PHATRDRAFT_13951, PHATRDRAFT_45239, PHATRDRAFT_15536, PHATRDRAFT_8945, PHATRDRAFT_41686, Phatr3_EG02361